# PIK3R2
Organism: Homo sapiens
Identifier: O00459
Protein name: Phosphatidylinositol 3-kinase regulatory subunit beta

Regulation collected from pathway and interaction resources:
CBL (E3 ubiquitin-protein ligase CBL) inhibits PIK3R2 [ACSN, BioGRID, CancerCellMap, HINT, HPRD, IntAct, Lit-BM-17, NetPath, SIGNOR, SPIKE, Wang; PMID 10514377, 17635922, 7629144, 8662998, 9092574, 7791764, 8621719, 8632906, 8941725, 25814554, 11133830, 15107835, 19190244, 19380743, 11406619, 19531499, 8995358, 9414268, 9461587, 11526404]
IRS1 (Insulin receptor substrate 1) activates PIK3R2 [ACSN, HINT, HPRD, NetPath, SPIKE, Wang; PMID 10826997, 12175651, 12444011, 12767520, 16931767, 19030972, 21540285, 11120660, 11172806, 12730242, 7559478, 10358772, 15316008, 7499365]
EGFR (Epidermal growth factor receptor) activates PIK3R2 [ACSN, DOMINO, HINT, HPRD, IntAct, Lit-BM-17, NetPath, PhosphoPoint, SPIKE, Wang; PMID 17496910, 16273093, 11172806, 1334406, 22973453, 24658140, 25402006, 31980649, 19531499, 23956138]
KIT (Mast/stem cell growth factor receptor Kit) activates PIK3R2 [ACSN, Cui2007, HINT, HPRD, Lit-BM-17, NetPath, PhosphoPoint, SPIKE, Wang; PMID 17496910, 10022833, 7537096, 24728074, 11071635, 7509796, 9092574]
ERBB2 (Receptor tyrosine-protein kinase erbB-2) activates PIK3R2 [ACSN, DOMINO, HINT, HPRD, IntAct, Lit-BM-17, PhosphoPoint, SPIKE, Wang; PMID 17496910, 16273093, 16729043, 1334406, 22973453]
ERBB3 (Receptor tyrosine-protein kinase erbB-3) activates PIK3R2 [ACSN, DOMINO, HINT, HPRD, IntAct, Lit-BM-17, PhosphoPoint, SPIKE, Wang; PMID 17496910, 16273093, 16729043, 22973453, 24189400]
CBLB (E3 ubiquitin-protein ligase CBL-B) inhibits (majority of sources) or activates PIK3R2 [ACSN, NetPath, SIGNOR, Wang; PMID 10514377, 17635922, 19531499, 11087752]
FYN (Tyrosine-protein kinase Fyn) activates PIK3R2 [HPRD, NetPath, PhosphoPoint, SPIKE; PMID 1334406, 1652056, 16713569, 7515100]
IRS2 (Insulin receptor substrate 2) activates PIK3R2 [Cui2007, HINT, HPRD, NetPath, Wang; PMID 10594015, 9651378, 15715521, 19109239]
CD28 (T-cell-specific surface glycoprotein CD28) activates PIK3R2 [HINT, HPRD, NetPath, SPIKE, Wang; PMID 7509360, 8080844, 8146197]
CRK (Adapter molecule crk) activates PIK3R2 [Lit-BM-17, NetPath, Wang; PMID 19380743, 25814554, 11418612]
CRKL (Crk-like protein) activates PIK3R2 [CancerCellMap, HPRD, Lit-BM-17, NetPath, Wang; PMID 9092574, 11553620, 9461587]
EGF (Pro-epidermal growth factor) activates PIK3R2 [ACSN, HPRD, NetPath, Wang; PMID 17496910, 1334406, 19531499]
EPHA2 (Ephrin type-A receptor 2) activates PIK3R2 [ACSN, HPRD, PhosphoPoint, SignaLink3; PMID 17496910, 7982920, 23331499]
ERBB4 (Receptor tyrosine-protein kinase erbB-4) activates PIK3R2 [ACSN, DOMINO, HINT, HPRD, PhosphoPoint, SPIKE, Wang; PMID 17496910, 16729043, 22973453]
GAB2 (GRB2-associated-binding protein 2) activates PIK3R2 [NetPath, SPIKE, Wang; PMID 10982827, 18950707, 9973481]
HRAS (GTPase HRas) activates PIK3R2 [ACSN, NetPath, Wang; PMID 9069260, 11313862, 15021914]
PDGFRB (Platelet-derived growth factor receptor beta) activates PIK3R2 [ACSN, HPRD, IntAct, PhosphoPoint, Wang; PMID 17496910, 11172806, 1330535]
CBLC (E3 ubiquitin-protein ligase CBL-C) activates PIK3R2 [ACSN, Wang; PMID 10514377, 17635922]
FGFR1 (Fibroblast growth factor receptor 1) activates PIK3R2 [ACSN, HPRD, PhosphoPoint, SPIKE, Wang; PMID 17496910, 15117958]
HCK (Tyrosine-protein kinase HCK) activates PIK3R2 [HPRD, PhosphoPoint, SPIKE, Wang; PMID 12029088, 17145710]
IGF1R (Insulin-like growth factor 1 receptor) activates PIK3R2 [ACSN, HPRD, PhosphoPoint, Wang; PMID 17496910, 7541045]
IRS4 (Insulin receptor substrate 4) activates PIK3R2 [HINT, Wang; PMID 33961781, 35271311]
JAK1 (Tyrosine-protein kinase JAK1) activates PIK3R2 [NetPath, SPIKE, Wang; PMID 15021914, 9774657]
LAT (Linker for activation of T-cells family member 1) activates PIK3R2 [NetPath, SIGNOR, Wang; PMID 9489702, 11368773]
LCK (Tyrosine-protein kinase Lck) activates PIK3R2 [NetPath, SPIKE, Wang; PMID 14583609, 8397196]
AXL (Tyrosine-protein kinase receptor UFO) acts on PIK3R2 [HPRD, InnateDB, MPPI, PhosphoPoint; PMID 9178760]
CD19 (B-lymphocyte antigen CD19) activates PIK3R2 [NetPath, Wang; PMID 7684160]
CSF1R (Macrophage colony-stimulating factor 1 receptor) acts on PIK3R2 [HPRD, PhosphoPoint; PMID 1334406]
CUL1+RBX1+SKP1 complex inhibits PIK3R2 [SIGNOR; PMID 23604317]
CUL3+RBX1+SKP1 complex inhibits PIK3R2 [SIGNOR; PMID 23604317]
ESR1 (Estrogen receptor) activates PIK3R2 [SIGNOR; PMID 16169518]
FBXL2 (F-box/LRR-repeat protein 2) inhibits PIK3R2 [LMPID, SIGNOR; PMID 23604317]
FBXO2 (F-box only protein 2) inhibits PIK3R2 [SIGNOR; PMID 23604317]
FGFR2 (Fibroblast growth factor receptor 2) activates PIK3R2 [ACSN, Wang; PMID 17496910]
FLT1 (Vascular endothelial growth factor receptor 1) activates PIK3R2 [ACSN, Wang; PMID 17496910]
FLT3 (Receptor-type tyrosine-protein kinase FLT3) activates PIK3R2 [ACSN, Wang; PMID 17496910]
FLT4 (Vascular endothelial growth factor receptor 3) activates PIK3R2 [ACSN, Wang; PMID 17496910]
HBEGF (Proheparin-binding EGF-like growth factor) activates PIK3R2 [ACSN, Wang; PMID 17496910]
ICOS (Inducible T-cell costimulator) activates PIK3R2 [NetPath, SPIKE, Wang; PMID 16217039]
IL2RG (Cytokine receptor common subunit gamma) activates PIK3R2 [SPIKE; PMID 10421845]
JAK2 (Tyrosine-protein kinase JAK2) activates PIK3R2 [NetPath, Wang; PMID 12706299]
MET (Hepatocyte growth factor receptor) activates PIK3R2 [ACSN, Wang; PMID 17496910]
PDGFRA (Platelet-derived growth factor receptor alpha) activates PIK3R2 [ACSN, Wang; PMID 17496910]
PTK2 (Focal adhesion kinase 1) activates PIK3R2 [NetPath, Wang; PMID 12554777]
SYK (Tyrosine-protein kinase SYK) activates PIK3R2 [DOMINO, HPRD, PhosphoPoint, SPIKE, Wang; PMID 15536084]
TGFBR1 (TGF-beta receptor type-1) activates PIK3R2 [Cui2007, HPRD, NetPath, PhosphoPoint, SIGNOR, Wang; PMID 9435577]
TGFBR2 (TGF-beta receptor type-2) activates PIK3R2 [CancerCellMap, Cui2007, HPRD, NetPath, PhosphoPoint, SIGNOR, Wang; PMID 9435577]
Signalling regulators without a cited paper, each activates PIK3R2: CSK, CXCL12, CXCR4, EFNA5, EPHA8, FGR, GNAI1, GNAI2, GNAI3, GNB1, GNB2, GNB3, GNB4, GNB5, GNG10, GNG11, GNG12, GNG13, GNG2, GNG3, GNG4, GNG5, GNG7, GNG8, GNGT1, GNGT2, HCST, INSRR, JAK3, KDR, KIRREL1, LYN, MRAS, NPHS1, NRG1, NRG2, PGR, RAC1, RRAS, RRAS2, SRC, TNFSF10, TYK2, ZAP70 [Wang]
hsa-miR-126 targets the mRNA of PIK3R2 [miRTarBase, miRecords; PMID 18663744, 18987025, 21249429, 24969300, 26381870, 27191494, 31502903, 33350092, 34107168]
hsa-miR-126* targets the mRNA of PIK3R2 [miRTarBase; PMID 33098220]
hsa-miR-552-3p targets the mRNA of PIK3R2 [miRTarBase; PMID 26485640]
Small molecules without a cited paper, each acts on PIK3R2: 3385, 41867, 42611257, 53235510, 56649450 [CancerDrugsDB]
Binding partners, no direction known: ARRB1 [HINT, Lit-BM-17; PMID 17620599, 21988832]; CITED1 [Cui2007, Wang]; CTLA4 [NetPath, SPIKE, Wang; PMID 7807015, 9880255]; DOK1 [CancerCellMap, Cui2007, NetPath, Wang; PMID 11071635]; ELK3 [Cui2007, Wang]; FES [NetPath, Wang; PMID 8954948]; GAB1 [CancerCellMap, NetPath, Wang; PMID 8596638, 9632795, 9804835]; GRB2 [HINT, HPRD, IntAct, Lit-BM-17, NetPath, SPIKE, Wang; PMID 21706016, 8662998, 20936779, 19380743, 19531499, 7791764]; IL1R1 [NetPath, Wang; PMID 9360994]; IL2RB [NetPath, Wang; PMID 9774657]; INPP5D [NetPath, Wang; PMID 10066815]; ITGB4 [CancerCellMap, Cui2007, NetPath, Wang; PMID 11733063, 7721947, 8143784]; KRT18 [Cui2007, Wang]; LAX1 [NetPath, Wang; PMID 12359715]; LIME1 [NetPath, Wang; PMID 16249387]; NOTCH1 [Cui2007, NetPath, Wang; PMID 14583609]; PIAS2 [Cui2007, Wang]; PIK3AP1 [NetPath, Wang; PMID 11163197]; PIK3CA [HINT, InnateDB, IntAct, NetPath, Wang; PMID 12147247, 22402981, 25253337, 26496610, 34591612, 34591642, 35271311, 11313862, 11733063, 8596638, 9113989]; PIK3CD [HPRD, InnateDB, NetPath, Wang; PMID 9113989, 11733063, 8596638]; PIK3R1 [HINT, IntAct, NetPath, Wang; PMID 33961781, 35271311, 10066815, 10358772, 10856136, 10982827, 11071635, 11163197, 11313862, 11406619, 11418612, 11733063, 12359715, 12554777, 12706299, 14583609, 15021914, 15316008, 15715521, 16249387, 16371368, 1652056, 18950707, 19109239, 19531499, 7509796, 7684160, 7791764, 8596638, 8621719, 8954948, 8995358, 9065461, 9092574, 9113989, 9178903, 9360994, 9414268, 9461587, 9489702, 9632795, 9660791, 9687533, 9774657, 9804835, 9973481]; PIK3R2 [HINT, NetPath; PMID 22102226, 11071635, 11313862, 11406619, 11418612, 11733063, 15021914, 1652056, 18950707, 19531499, 8596638, 9113989, 9178903, 9632795, 9774657]; PTPN11 [NetPath, SPIKE, Wang; PMID 16371368, 18950707, 9632795, 9660791]; PTPN6 [NetPath, Wang; PMID 9065461]; SHC1 [Cui2007, HPRD, NetPath, Wang; PMID 8662998, 19531499]; STAT3 [Lit-BM-17, NetPath; PMID 25814554, 15021914]; TEC [NetPath, SPIKE; PMID 9178903]; TRAF6 [NetPath, Wang; PMID 11406619]; TRAT1 [NetPath, Wang; PMID 9687533]; VAV2 [NetPath, Wang; PMID 19531499]
Binding partners, no direction known: YWHAB [DOMINO, HPRD, SPIKE; PMID 15324660]

Intercellular roles and location: intracellular, receptor
NetPath pathways: Alpha6 Beta4 Integrin; Androgen receptor (AR); B cell receptor (BCR); Brain-derived neurotrophic factor (BDNF); Epidermal growth factor receptor (EGFR); Gastrin; Interleukin-1 (IL-1); Interleukin-11 (IL-11); Interleukin-2 (IL-2); Interleukin-3 (IL-3); Interleukin-4 (IL-4); Interleukin-5 (IL-5); Interleukin-6 (IL-6); Kit Receptor; Leptin; Notch; Prolactin; Receptor activator of nuclear factor kappa-B ligand (RANKL); T Cell Receptor (TCR); Thyroid-stimulating hormone (TSH); Transforming growth factor beta (TGF-beta) receptor; Tumor necrosis factor (TNF) alpha
SignaLink pathways: Hedgehog; Toll-like receptor